Lysophosphatidylcholines
Salmo salar, Comparative Toxicogenomics Database, MeSH D008244

Effects on cell and tissue processes:
- [[chlorpyrifos-methyl co-treated with pirimiphos methyl co-treated with nonylphenol] affects phosphatidylcholine metabolic process] which results in increased abundance of Lysophosphatidylcholines, in Hepatocytes, Cells, Cultured (PMID 32373476)
